One subsystem of Published model iCB925, a genome-scale metabolic model of an organism that the file does not name: 1 reaction and 1 gene.
The model file names no subsystems; reactions are grouped by the subsystem or pathway that their identifiers have in BiGG, VMH, KEGG or MetaCyc, so a group may be only a fragment of its pathway.

1. Biotin acetyl CoA carboxylase ligase, EC 6.2.1.11, 6.3.4.10, 6.3.4.11
   atp + btn + h → btamp + ppi  (cytoplasm)
   Genes: Cbei_1015

Subsystem: Biotin metabolism